Iron-sulfur cluster biosynthesis in Azotobacter vinelandii

Class: Cofactor biosynthesis

Member: Cysteine desulfurase IscS, gene iscS, UniProt O31269, EC 2.8.1.7
  (sulfur carrier)-H + L-cysteine = (sulfur carrier)-SH + L-alanine [RHEA:43892] PMID:9582371
  Cofactors: pyridoxal 5'-phosphate
  Regulation: Inhibited by equimolar N-iodoacetyl-N'-(5-sulfo-1-naphthyl)ethylenediamine.
  Location: Cytoplasm
  Evidence for the pathway: curator inference
